JWS Online model liu1


The SBML for this model was obtained from the BioModels database (BioModels ID: BIOMD0000000269) Biomodels notes: Reproduction of figure 7 of the original publication using SBML ODESolver. Simulation were performed until a steady state was reached or until 1e4 time units (options: --time 1e4 -s --printstep 1) JWS Online curation: This model was curated by reproducing the figures as described in the BioModels Notes. No additional changes were made.

Modelling and experimental analysis of hormonal crosstalk in Arabidopsis.

  • Junli Liu
  • Saher Mehdi
  • Jennifer Topping
  • Petr Tarkowski
  • Keith Lindsey
Mol. Syst. Biol. 2010; 6 : 373
Abstract
An important question in plant biology is how genes influence the crosstalk between hormones to regulate growth. In this study, we model POLARIS (PLS) gene function and crosstalk between auxin, ethylene and cytokinin in Arabidopsis. Experimental evidence suggests that PLS acts on or close to the ethylene receptor ETR1, and a mathematical model describing possible PLS-ethylene pathway interactions is developed, and used to make quantitative predictions about PLS-hormone interactions. Modelling correctly predicts experimental results for the effect of the pls gene mutation on endogenous cytokinin concentration. Modelling also reveals a role for PLS in auxin biosynthesis in addition to a role in auxin transport. The model reproduces available mutants, and with new experimental data provides new insights into how PLS regulates auxin concentration, by controlling the relative contribution of auxin transport and biosynthesis and by integrating auxin, ethylene and cytokinin signalling. Modelling further reveals that a bell-shaped dose-response relationship between endogenous auxin and root length is established via PLS. This combined modelling and experimental analysis provides new insights into the integration of hormonal signals in plants.

1e-06 mole
1e-06 mole litre^(-1.0)
1.0 second
1.0 second^(-1.0)
1e-06 mole litre^(-1.0) second^(-1.0)
Compartments (id, dimensions, size)
compartment_1 cell 3.0 1.0
extra extracellular 3.0 1.0
Species (id, initial quantity, compartment)
ACC ACC 0.0 extra (extracellular)
Auxin Auxin 0.1 compartment_1 (cell)
CK CK 0.1 compartment_1 (cell)
CK_ex Cytokinin_ext 0.0 extra (extracellular)
CTR1 CTR1 0.0 compartment_1 (cell)
CTR1T CTR1_total 0.3 compartment_1 (cell)
CTR1_star CTR1* 0.3 compartment_1 (cell)
ET ET 0.1 compartment_1 (cell)
IAA IAA 0.0 extra (extracellular)
PLSm PLSm 0.1 compartment_1 (cell)
PLSp PLSp 0.1 compartment_1 (cell)
Ra Ra 0.0 compartment_1 (cell)
RaT Ra_total 1.0 compartment_1 (cell)
Ra_star Ra* 1.0 compartment_1 (cell)
Re Re 0.0 compartment_1 (cell)
ReT Re_total 0.3 compartment_1 (cell)
Re_star Re* 0.3 compartment_1 (cell)
X X 0.1 compartment_1 (cell)

Reactions (id, equation, then rate law)
reaction_1 v1: Auxin Transport to the cell ∅ > Auxin

compartment_1 * function_2(k1a, X, k1)
reaction_10 v10: Conversion of the inactivated form of ethylene receptor to its activated form by PLSp Re > Re_star

compartment_1 * function_10(k10, PLSp, k10a, Re)
reaction_11 v11: Conversion of the activated form of ethylene receptor to its inactivated form Re_star > Re

compartment_1 * function_12(Re_star, ET, k11)
reaction_12 v12: Ethylene biosynthesis ∅ > ET

compartment_1 * function_13(Auxin, CK, k12, k12a)
reaction_13 v13: Removal of ethylene ET > ∅

compartment_1 * function_15(ET, k13)
reaction_14 v14: Conversion of the inactivated form of CTR1 protein to its activated form by Re* CTR1 > CTR1_star

compartment_1 * function_16(Re_star, k14, CTR1)
reaction_15 v15: Conversion of the activated form of CTR1 protein to its inactivated form CTR1_star > CTR1

compartment_1 * function_17(CTR1_star, k15)
reaction_16 v16: Activation of the downstream of ethylene signalling response is inhibited by CTR1* ∅ > X

compartment_1 * function_18(CTR1_star, k16, k16a)
reaction_17 v17: Removal of the unknown molecule X X > ∅

compartment_1 * function_19(X, k17)
reaction_18 v18: Biosynthesis of cytokinin ∅ > CK

compartment_1 * function_20(Auxin, k18a, k18)
reaction_19 v19: removal of cytokinin CK > ∅

compartment_1 * function_21(CK, k19)
reaction_2 v2: Auxin biosynthesis in the cell ∅ > Auxin

compartment_1 * function_3(k2, k2a, ET, CK, k2b, PLSp, k2c)
reaction_3 v3: Auxin removal from the cell Auxin > ∅

compartment_1 * function_1(k3, k3a, X, Auxin)
reaction_4 v4: Conversion of auxin receptor from the inactivated form to the activated form Ra > Ra_star

compartment_1 * function_4(k4, Auxin, Ra)
reaction_5 v5: Conversion of auxin receptor from the activated form to the inactivated form Ra_star > Ra

compartment_1 * k5 * Ra_star
reaction_6 v6: Transcription of POLARIS gene ∅ > PLSm

compartment_1 * function_6(k6, Ra_star, ET, k6a)
reaction_7 v7: Decay of mRNA of POLARIS gene PLSm > ∅

compartment_1 * function_7(k7, PLSm)
reaction_8 v8: Translation of POLARIS gene ∅ > PLSp

compartment_1 * function_8(k8, PLSm)
reaction_9 v9: Decay of protein of POLARIS gene PLSp > ∅

compartment_1 * function_9(k9, PLSp)
v_Auxin vAuxin: Uptake rate of exogenous auxin (indole-3-acetic acid, IAA) IAA > Auxin

compartment_1 * k_auxin * IAA
v_Cytokinin vCytokinin: Uptake rate of exogenous cytokinin CK_ex > CK

compartment_1 * k_cytokinin * CK_ex
v_Ethylene vEthylene: Uptake rate of exogenous ACC (1-aminocyclopropane-1-carboxylic acid) ACC > ET

compartment_1 * k_ethylene * ACC

Global parameters

Id Value
k1 1.0 uM
k10 0.0003
k10a 0.5
k11 5.0
k12 0.1
k12a 0.1
k13 1.0
k14 3.0
k15 0.085
k16 0.3
k16a 1.0
k17 0.1
k18 0.1 uM
k18a 1.0
k19 1.0
k1a 1.0
k2 0.2
k2a 2.8
k2b 1.0 uM
k2c 0.01 uM
k3 2.0
k3a 0.45
k4 1.0
k5 1.0
k6 0.3
k6a 0.2 uM
k7 1.0
k8 1.0
k9 1.0
k_auxin 70.0
k_cytokinin 10.0
k_ethylene 0.5

Local parameters

Id Value Reaction

Assignment rules

CTR1 = CTR1T - CTR1_star
Re = ReT - Re_star
Ra = RaT - Ra_star

Rate rules

Algebraic rules

function_16(Re_star, k14, CTR1) = k14 * Re_star * CTR1
function_15(ET, k13) = k13 * ET
function_3(k2, k2a, ET, CK, k2b, PLSp, k2c) = k2 + k2a * (ET / (1 + CK / k2b)) * (PLSp / (k2c + PLSp))
function_2(k1a, X, k1) = k1a / (1 + X / k1)
function_1(k3, k3a, X, Auxin) = (k3 + k3a * X) * Auxin
function_21(CK, k19) = k19 * CK
function_19(X, k17) = k17 * X
function_18(CTR1_star, k16, k16a) = k16 - k16a * CTR1_star
function_20(Auxin, k18a, k18) = k18a / (1 + Auxin / k18)
function_17(CTR1_star, k15) = k15 * CTR1_star
function_13(Auxin, CK, k12, k12a) = k12 + k12a * Auxin * CK
function_12(Re_star, ET, k11) = k11 * Re_star * ET
function_10(k10, PLSp, k10a, Re) = (k10 + k10a * PLSp) * Re
function_9(k9, PLSp) = k9 * PLSp
function_8(k8, PLSm) = k8 * PLSm
function_7(k7, PLSm) = k7 * PLSm
function_6(k6, Ra_star, ET, k6a) = k6 * Ra_star / (1 + ET / k6a)
function_4(k4, Auxin, Ra) = k4 * Auxin * Ra
Trigger Assignments